Pathway figure: Function of CD44 in promoting resistance to oxidative stress with metabolic reprogramming
Paper: Emerging roles of Myc in stem cell biology and novel tumor therapies. Go J. Yoshida. J Exp Clin Cancer Res. 2018;37:173. PMC6062976, F5
Automatic matches of the figure's words to Homo sapiens gene names (unchecked): PKM, SLC7A11

Caption: Function of CD44 in promoting resistance to oxidative stress with metabolic reprogramming. Alternative splicing of the CD44 gene results in the generation of multiple protein isoforms. CD44 standard isoform (CD44s) binds to PKM2, thereby promoting aerobic glycolysis in cancer cells (Warburg effect) and the pentose phosphate pathway (PPP). The PPP provides enough NADPH to convert oxidative form of glutathione (GSSG) to reduced form of glutathione (GSH) [, ]. On the other hand, CD44 variant isoform (CD44v) is overexpressed in epithelial cancer stem cells (CSCs), and its colocalization with the xCT subunit of system Xc(–), a glutamate/cystine antiporter, promotes the uptake of cystine and the consequent synthesis of the antioxidant GSH, which reduces the amount of reactive oxygen species (ROS) [, , ]. The red region of CD44v indicates the variable exons 8-10 which are inserted by ESRP1-induced alternative splicing
